Pathway figure: Gene networks
Paper: Gene networks in basal cell carcinoma of the eyelid, analyzed using gene expression profiling. Tatsuya Yunoki, et al. Oncol Lett. 2018 Nov;16(5):6729-6734. PMC6202553, F4
Text mining of the figure suggests these Homo sapiens genes: MMP2, BCL2, FGFR1, ERBB3, GAL, IGFBP5, PDGFRA, IGF2, CXCL12, PLAT, AR, VCAN, PTCH1, PSCA, NTRK2, SERPINF1, KIT

Caption: Gene networks. (A) Cancer growth, (B) tumorigenesis, and (C) cell survival in relation to the upregulated genes in patients with BCC of the eyelid. These networks were analyzed using the Ingenuity pathway analysis tools. The networks are represented graphically with nodes (genes) and edges (biological associations between the nodes). BCC, basal cell carcinoma; BCL2, BCL2 apoptosis regulator; MMP2, matrix metallopeptidase 2; PDGFRA, platelet-derived growth factor receptor α; CXCL12, C-X-C motif chemokine ligand 12; IGFBP5, insulin like growth factor binding protein 5; PLAT, plasminogen activator, tissue type; AR, androgen receptor; ERBB3, erb-b2 receptor tyrosine kinase 3; PSCA, prostate stem cell antigen; GAL, galanin and GMAP prepropeptide; IGF2, insulin like growth factor 2; VCAN, versican; PTCH1, Patched-1; NTRK2, neurotrophic receptor tyrosine kinase 2; KIT, KIT proto-oncogene receptor tyrosine kinase.
